TRIM34
Organism: Homo sapiens
Identifier: Q9BYJ4
Protein name: E3 ubiquitin-protein ligase TRIM34

Regulation collected from pathway and interaction resources:
1. BIRC6+RPS27A complex activates TRIM34 [SIGNOR; PMID 34199813]
2. BIRC6+UBA52 complex activates TRIM34 [SIGNOR; PMID 34199813]
3. BIRC6+UBB complex activates TRIM34 [SIGNOR; PMID 34199813]
4. BIRC6+UBC complex activates TRIM34 [SIGNOR; PMID 34199813]
5. RPS27A+UBE2A complex activates TRIM34 [SIGNOR; PMID 34199813]
6. RPS27A+UBE2B complex activates TRIM34 [SIGNOR; PMID 34199813]
7. RPS27A+UBE2C complex activates TRIM34 [SIGNOR; PMID 34199813]
8. RPS27A+UBE2D1 complex activates TRIM34 [SIGNOR; PMID 34199813]
9. RPS27A+UBE2D2 complex activates TRIM34 [SIGNOR; PMID 34199813]
10. RPS27A+UBE2D3 complex activates TRIM34 [SIGNOR; PMID 34199813]
11. RPS27A+UBE2D4 complex activates TRIM34 [SIGNOR; PMID 34199813]
12. RPS27A+UBE2E1 complex activates TRIM34 [SIGNOR; PMID 34199813]
13. RPS27A+UBE2E2 complex activates TRIM34 [SIGNOR; PMID 34199813]
14. RPS27A+UBE2E3 complex activates TRIM34 [SIGNOR; PMID 34199813]
15. RPS27A+UBE2G1 complex activates TRIM34 [SIGNOR; PMID 34199813]
16. RPS27A+UBE2G2 complex activates TRIM34 [SIGNOR; PMID 34199813]
17. RPS27A+UBE2H complex activates TRIM34 [SIGNOR; PMID 34199813]
18. RPS27A+UBE2I complex activates TRIM34 [SIGNOR; PMID 34199813]
19. RPS27A+UBE2J1 complex activates TRIM34 [SIGNOR; PMID 34199813]
20. RPS27A+UBE2J2 complex activates TRIM34 [SIGNOR; PMID 34199813]
21. RPS27A+UBE2K complex activates TRIM34 [SIGNOR; PMID 34199813]
22. RPS27A+UBE2L3 complex activates TRIM34 [SIGNOR; PMID 34199813]
23. RPS27A+UBE2L5 complex activates TRIM34 [SIGNOR; PMID 34199813]
24. RPS27A+UBE2L6 complex activates TRIM34 [SIGNOR; PMID 34199813]
25. RPS27A+UBE2M complex activates TRIM34 [SIGNOR; PMID 34199813]
26. RPS27A+UBE2N complex activates TRIM34 [SIGNOR; PMID 34199813]
27. RPS27A+UBE2NL complex activates TRIM34 [SIGNOR; PMID 34199813]
28. RPS27A+UBE2Q1 complex activates TRIM34 [SIGNOR; PMID 34199813]
29. RPS27A+UBE2Q2 complex activates TRIM34 [SIGNOR; PMID 34199813]
30. RPS27A+UBE2R2 complex activates TRIM34 [SIGNOR; PMID 34199813]
31. RPS27A+UBE2S complex activates TRIM34 [SIGNOR; PMID 34199813]
32. RPS27A+UBE2T complex activates TRIM34 [SIGNOR; PMID 34199813]
33. RPS27A+UBE2U complex activates TRIM34 [SIGNOR; PMID 34199813]
34. RPS27A+UBE2V1 complex activates TRIM34 [SIGNOR; PMID 34199813]
35. RPS27A+UBE2V2 complex activates TRIM34 [SIGNOR; PMID 34199813]
36. RPS27A+UBE2W complex activates TRIM34 [SIGNOR; PMID 34199813]
37. RPS27A+UBE2Z complex activates TRIM34 [SIGNOR; PMID 34199813]
38. UBA52+UBE2A complex activates TRIM34 [SIGNOR; PMID 34199813]
39. UBA52+UBE2B complex activates TRIM34 [SIGNOR; PMID 34199813]
40. UBA52+UBE2C complex activates TRIM34 [SIGNOR; PMID 34199813]
41. UBA52+UBE2D1 complex activates TRIM34 [SIGNOR; PMID 34199813]
42. UBA52+UBE2D2 complex activates TRIM34 [SIGNOR; PMID 34199813]
43. UBA52+UBE2D3 complex activates TRIM34 [SIGNOR; PMID 34199813]
44. UBA52+UBE2D4 complex activates TRIM34 [SIGNOR; PMID 34199813]
45. UBA52+UBE2E1 complex activates TRIM34 [SIGNOR; PMID 34199813]
46. UBA52+UBE2E2 complex activates TRIM34 [SIGNOR; PMID 34199813]
47. UBA52+UBE2E3 complex activates TRIM34 [SIGNOR; PMID 34199813]
48. UBA52+UBE2G1 complex activates TRIM34 [SIGNOR; PMID 34199813]
49. UBA52+UBE2G2 complex activates TRIM34 [SIGNOR; PMID 34199813]
50. UBA52+UBE2H complex activates TRIM34 [SIGNOR; PMID 34199813]
51. UBA52+UBE2I complex activates TRIM34 [SIGNOR; PMID 34199813]
52. UBA52+UBE2J1 complex activates TRIM34 [SIGNOR; PMID 34199813]
53. UBA52+UBE2J2 complex activates TRIM34 [SIGNOR; PMID 34199813]
54. UBA52+UBE2K complex activates TRIM34 [SIGNOR; PMID 34199813]
55. UBA52+UBE2L3 complex activates TRIM34 [SIGNOR; PMID 34199813]
56. UBA52+UBE2L5 complex activates TRIM34 [SIGNOR; PMID 34199813]
57. UBA52+UBE2L6 complex activates TRIM34 [SIGNOR; PMID 34199813]
58. UBA52+UBE2M complex activates TRIM34 [SIGNOR; PMID 34199813]
59. UBA52+UBE2N complex activates TRIM34 [SIGNOR; PMID 34199813]
60. UBA52+UBE2NL complex activates TRIM34 [SIGNOR; PMID 34199813]
61. UBA52+UBE2Q1 complex activates TRIM34 [SIGNOR; PMID 34199813]
62. UBA52+UBE2Q2 complex activates TRIM34 [SIGNOR; PMID 34199813]
63. UBA52+UBE2R2 complex activates TRIM34 [SIGNOR; PMID 34199813]
64. UBA52+UBE2S complex activates TRIM34 [SIGNOR; PMID 34199813]
65. UBA52+UBE2T complex activates TRIM34 [SIGNOR; PMID 34199813]
66. UBA52+UBE2U complex activates TRIM34 [SIGNOR; PMID 34199813]
67. UBA52+UBE2V1 complex activates TRIM34 [SIGNOR; PMID 34199813]
68. UBA52+UBE2V2 complex activates TRIM34 [SIGNOR; PMID 34199813]
69. UBA52+UBE2W complex activates TRIM34 [SIGNOR; PMID 34199813]
70. UBA52+UBE2Z complex activates TRIM34 [SIGNOR; PMID 34199813]
71. UBB+UBE2A complex activates TRIM34 [SIGNOR; PMID 34199813]
72. UBB+UBE2B complex activates TRIM34 [SIGNOR; PMID 34199813]
73. UBB+UBE2C complex activates TRIM34 [SIGNOR; PMID 34199813]
74. UBB+UBE2D1 complex activates TRIM34 [SIGNOR; PMID 34199813]
75. UBB+UBE2D2 complex activates TRIM34 [SIGNOR; PMID 34199813]
76. UBB+UBE2D3 complex activates TRIM34 [SIGNOR; PMID 34199813]
77. UBB+UBE2D4 complex activates TRIM34 [SIGNOR; PMID 34199813]
78. UBB+UBE2E1 complex activates TRIM34 [SIGNOR; PMID 34199813]
79. UBB+UBE2E2 complex activates TRIM34 [SIGNOR; PMID 34199813]
80. UBB+UBE2E3 complex activates TRIM34 [SIGNOR; PMID 34199813]
81. UBB+UBE2G1 complex activates TRIM34 [SIGNOR; PMID 34199813]
82. UBB+UBE2G2 complex activates TRIM34 [SIGNOR; PMID 34199813]
83. UBB+UBE2H complex activates TRIM34 [SIGNOR; PMID 34199813]
84. UBB+UBE2I complex activates TRIM34 [SIGNOR; PMID 34199813]
85. UBB+UBE2J1 complex activates TRIM34 [SIGNOR; PMID 34199813]
86. UBB+UBE2J2 complex activates TRIM34 [SIGNOR; PMID 34199813]
87. UBB+UBE2K complex activates TRIM34 [SIGNOR; PMID 34199813]
88. UBB+UBE2L3 complex activates TRIM34 [SIGNOR; PMID 34199813]
89. UBB+UBE2L5 complex activates TRIM34 [SIGNOR; PMID 34199813]
90. UBB+UBE2L6 complex activates TRIM34 [SIGNOR; PMID 34199813]
91. UBB+UBE2M complex activates TRIM34 [SIGNOR; PMID 34199813]
92. UBB+UBE2N complex activates TRIM34 [SIGNOR; PMID 34199813]
93. UBB+UBE2NL complex activates TRIM34 [SIGNOR; PMID 34199813]
94. UBB+UBE2Q1 complex activates TRIM34 [SIGNOR; PMID 34199813]
95. UBB+UBE2Q2 complex activates TRIM34 [SIGNOR; PMID 34199813]
96. UBB+UBE2R2 complex activates TRIM34 [SIGNOR; PMID 34199813]
97. UBB+UBE2S complex activates TRIM34 [SIGNOR; PMID 34199813]
98. UBB+UBE2T complex activates TRIM34 [SIGNOR; PMID 34199813]
99. UBB+UBE2U complex activates TRIM34 [SIGNOR; PMID 34199813]
100. UBB+UBE2V1 complex activates TRIM34 [SIGNOR; PMID 34199813]
101. UBB+UBE2V2 complex activates TRIM34 [SIGNOR; PMID 34199813]
102. UBB+UBE2W complex activates TRIM34 [SIGNOR; PMID 34199813]
103. UBB+UBE2Z complex activates TRIM34 [SIGNOR; PMID 34199813]
104. UBC+UBE2A complex activates TRIM34 [SIGNOR; PMID 34199813]
105. UBC+UBE2B complex activates TRIM34 [SIGNOR; PMID 34199813]
106. UBC+UBE2C complex activates TRIM34 [SIGNOR; PMID 34199813]
107. UBC+UBE2D1 complex activates TRIM34 [SIGNOR; PMID 34199813]
108. UBC+UBE2D2 complex activates TRIM34 [SIGNOR; PMID 34199813]
109. UBC+UBE2D3 complex activates TRIM34 [SIGNOR; PMID 34199813]
110. UBC+UBE2D4 complex activates TRIM34 [SIGNOR; PMID 34199813]
111. UBC+UBE2E1 complex activates TRIM34 [SIGNOR; PMID 34199813]
112. UBC+UBE2E2 complex activates TRIM34 [SIGNOR; PMID 34199813]
113. UBC+UBE2E3 complex activates TRIM34 [SIGNOR; PMID 34199813]
114. UBC+UBE2G1 complex activates TRIM34 [SIGNOR; PMID 34199813]
115. UBC+UBE2G2 complex activates TRIM34 [SIGNOR; PMID 34199813]
116. UBC+UBE2H complex activates TRIM34 [SIGNOR; PMID 34199813]
117. UBC+UBE2I complex activates TRIM34 [SIGNOR; PMID 34199813]
118. UBC+UBE2J1 complex activates TRIM34 [SIGNOR; PMID 34199813]
119. UBC+UBE2J2 complex activates TRIM34 [SIGNOR; PMID 34199813]
120. UBC+UBE2K complex activates TRIM34 [SIGNOR; PMID 34199813]
121. UBC+UBE2L3 complex activates TRIM34 [SIGNOR; PMID 34199813]
122. UBC+UBE2L5 complex activates TRIM34 [SIGNOR; PMID 34199813]
123. UBC+UBE2L6 complex activates TRIM34 [SIGNOR; PMID 34199813]
124. UBC+UBE2M complex activates TRIM34 [SIGNOR; PMID 34199813]
125. UBC+UBE2N complex activates TRIM34 [SIGNOR; PMID 34199813]
126. UBC+UBE2NL complex activates TRIM34 [SIGNOR; PMID 34199813]
127. UBC+UBE2Q1 complex activates TRIM34 [SIGNOR; PMID 34199813]
128. UBC+UBE2Q2 complex activates TRIM34 [SIGNOR; PMID 34199813]
129. UBC+UBE2R2 complex activates TRIM34 [SIGNOR; PMID 34199813]
130. UBC+UBE2S complex activates TRIM34 [SIGNOR; PMID 34199813]
131. UBC+UBE2T complex activates TRIM34 [SIGNOR; PMID 34199813]
132. UBC+UBE2U complex activates TRIM34 [SIGNOR; PMID 34199813]
133. UBC+UBE2V1 complex activates TRIM34 [SIGNOR; PMID 34199813]
134. UBC+UBE2V2 complex activates TRIM34 [SIGNOR; PMID 34199813]
135. UBC+UBE2W complex activates TRIM34 [SIGNOR; PMID 34199813]
136. UBC+UBE2Z complex activates TRIM34 [SIGNOR; PMID 34199813]
137. E2F4 (Transcription factor E2F4) regulates transcription of TRIM34 [HTRIdb; PMID 17531812]
138. Binding partners, no direction known: TRIM5 [HINT, Lit-BM-17; PMID 16828831, 33961781, 22493164]

Intercellular roles and location: intracellular